MNXR154916: reaction in the MetaNetX namespace

Reaction: Butyryl acyl carrier protein + Malonyl acyl carrier protein = Holo[acp] + 3-oxo-hexanoyl-[acp] + CO2
Not balanced or not checked.
Compounds:
- Butyryl acyl carrier protein (MNXM1092624; biggM:butacp)
- Malonyl acyl carrier protein (MNXM1093341; biggM:malacp)
- Holo[acp] (MNXM1093092; biggM:hacp)
- 3-oxo-hexanoyl-[acp] (MNXM1093445; biggM:o3hacp)
- CO2 (MNXM13; chebi:16526), CO2, charge 0, SMILES O=C=O

The same reaction in each source database:
- BiGG BMOC: CO2 CO2 + Holo[acp] + 3-oxo-hexanoyl-[acp] = H+ + Butyryl acyl carrier protein + Malonyl acyl carrier protein
